Regulator: thymine
Type: small molecule
Organism: Homo sapiens
Identifier: CHEBI:17821

Targets:
1. thymine (small molecule) up-regulates the quantity of thymidine (small molecule) as its precursor. PMID 24407036